Lysine biosynthesis

ModelSEED model template for Gram-negative bacteria, version 7. Each reaction is followed by the functional roles that bring it into a model.

NAD + Homoisocitrate => NADH + CO2 + 2-Oxoadipate (rxn01419; conditional)
  requires: Homoisocitrate dehydrogenase (EC 1.1.1.87) OR isocitrate---homoisocitrate dehydrogenase (EC 1.1.1.286) OR Coenzyme B synthesis from 2-oxoglutarate: steps 5, 9, and 13
H2O + N-acetyl-LL-2,6-diaminopimelate <=> Acetate + LL-2,6-Diaminopimelate (rxn01972; conditional)
  requires: N-acetyl-L,L-diaminopimelate deacetylase (EC 3.5.1.47)
LL-2,6-Diaminopimelate <=> meso-2,6-Diaminopimelate (rxn01974; conditional)
  requires: Diaminopimelate epimerase alternative form predicted for S.aureus (EC 5.1.1.7) OR Diaminopimelate epimerase (EC 5.1.1.7)
H+ + meso-2,6-Diaminopimelate => CO2 + L-Lysine (rxn00313; conditional)
  requires: Diaminopimelate decarboxylase (EC 4.1.1.20) OR (Orn/DAP/Arg family decarboxylase AND Orn/DAP/Arg decarboxylase family protein)
H2O + N-Succinyl-L-2,6-diaminopimelate <=> Succinate + LL-2,6-Diaminopimelate (rxn01973; conditional)
  requires: N-succinyl-L,L-diaminopimelate desuccinylase (EC 3.5.1.18) OR (Acetylornithine deacetylase/Succinyl-diaminopimelate desuccinylase and related deacylases AND Succinyl-diaminopimelate desuccinylase)
2-Oxoglutarate + LL-2,6-Diaminopimelate => H2O + L-Glutamate + H+ + tetrahydrodipicolinate (rxn07441; conditional)
  requires: L,L-diaminopimelate aminotransferase (EC 2.6.1.83) OR LL-diaminopimelate aminotransferase (EC 2.6.1.83), predicted alternative OR L,L-diaminopimelate aminotransferase (EC 2.6.1.83), DapL2 type OR L,L-diaminopimelate aminotransferase (EC 2.6.1.83), methanococcal
NAD + tetrahydrodipicolinate <=> NADH + H+ + Dihydrodipicolinate (rxn02928; conditional)
  requires: Dihydrodipicolinate reductase (EC 1.3.1.26)
NADP + tetrahydrodipicolinate <=> NADPH + H+ + Dihydrodipicolinate (rxn02929; conditional)
  requires: 4-hydroxy-tetrahydrodipicolinate reductase (EC 1.17.1.8)
ATP + L-2-Aminoadipate => PPi + alpha-Aminoadipoyl-C6-AMP (rxn02224; conditional)
  requires: L-aminoadipate-semialdehyde dehydrogenase small subunit (EC 1.2.1.31) OR L-aminoadipate-semialdehyde dehydrogenase large subunit (EC 1.2.1.31)
ATP + L-2-Aminoadipate + alpha-Aminoadipate carrier protein LysW <=> ADP + Phosphate + H+ + LysW-gamma-L-alpha-aminoadipate (rxn16617; conditional)
  requires: alpha-aminoadipate--LysW ligase (EC 6.3.2.43)
ATP + LysW-gamma-L-alpha-aminoadipate <=> ADP + LysW-gamma-L-alpha-aminoadipyl 6-phosphate (rxn16618; conditional)
  requires: [LysW]-aminoadipate kinase
NADPH + H+ + LysW-gamma-L-alpha-aminoadipyl 6-phosphate => NADP + Phosphate + LysW-gamma-L-alpha-aminoadipate 6-semialdehyde (rxn16619; conditional)
  requires: N-acetyl-gamma-aminoadipyl-phosphate reductase (EC 1.2.1.-) OR [LysW]-L-2-aminoadipate 6-phosphate reductase
L-Glutamate + LysW-gamma-L-alpha-aminoadipate 6-semialdehyde <=> 2-Oxoglutarate + LysW-gamma-L-lysine (rxn16620; conditional)
  requires: [LysW]-aminoadipate semialdehyde transaminase
2-Oxoglutarate + N-acetyl-LL-2,6-diaminopimelate <=> L-Glutamate + L-2-Acetamido-6-oxopimelate (rxn03086; conditional)
  requires: N-acetyl-L,L-diaminopimelate aminotransferase (EC 2.6.1.-)
H2O + Acetyl-CoA + tetrahydrodipicolinate => CoA + L-2-Acetamido-6-oxopimelate (rxn03030; conditional)
  requires: 2,3,4,5-tetrahydropyridine-2,6-dicarboxylate N-acetyltransferase (EC 2.3.1.89)
Homocitrate <=> H2O + cis-Homoaconitate (rxn02466; conditional)
  requires: Methanogen homoaconitase, large subunit (EC 4.2.1.114) AND Methanogen homoaconitase, small subunit (EC 4.2.1.114)
Homoisocitrate <=> H2O + cis-Homoaconitate (rxn03034; conditional)
  requires: Methanogen homoaconitase, large subunit (EC 4.2.1.114) AND Methanogen homoaconitase, small subunit (EC 4.2.1.114)
Pyruvate + L-Aspartate4-semialdehyde => H2O + H+ + (2S,4S)-4-Hydroxy-2,3,4,5-tetrahydrodipicolinate (rxn40037; conditional)
  requires: 4-hydroxy-tetrahydrodipicolinate synthase (EC 4.3.3.7) AND Dihydrodipicolinate synthase family protein bll7272 AND dihydrodipicolinate synthetase AND Dihydrodipicolinate synthase family protein PP2639 AND Dihydrodipicolinate synthase family AND Dihydrodipicolinate synthase family PA0223 AND Dihydrodipicolinate synthase family protein RL4423 AND Dihydrodipicolinate synthase family protein APECO1_1389
H2O + NAD + tetrahydrodipicolinate <=> NADH + H+ + (2S,4S)-4-Hydroxy-2,3,4,5-tetrahydrodipicolinate (rxn39451; conditional)
  requires: 4-hydroxy-tetrahydrodipicolinate reductase (EC 1.17.1.8)
H2O + Succinyl-CoA + tetrahydrodipicolinate => CoA + N-Succinyl-L-2-amino-6-oxopimelate (rxn03031; conditional)
  requires: 2,3,4,5-tetrahydropyridine-2,6-dicarboxylate N-succinyltransferase (EC 2.3.1.117)
2-Oxoglutarate + N-Succinyl-L-2,6-diaminopimelate <=> L-Glutamate + N-Succinyl-L-2-amino-6-oxopimelate (rxn03087; conditional)
  requires: N-succinyl-L,L-diaminopimelate aminotransferase alternative (EC 2.6.1.17) OR N-succinyl-L,L-diaminopimelate aminotransferase (EC 2.6.1.17) OR N-succinyldiaminopimelate aminotransferase (EC 2.6.1.17) OR N-succinyl-L,L-diaminopimelate aminotransferase (EC 2.6.1.17), type 2 OR succinyldiaminopimelate transaminase (EC 2.6.1.17)
H2O + NADP + meso-2,6-Diaminopimelate <=> NADPH + NH3 + H+ + L-2-Amino-6-oxopimelate (rxn01991; conditional)
  requires: Meso-diaminopimelate D-dehydrogenase (EC 1.4.1.16)
L-2-Amino-6-oxopimelate => H2O + H+ + tetrahydrodipicolinate (rxn03012; spontaneous)
ATP + meso-2,6-Diaminopimelate + UDP-N-acetylmuramoyl-L-alanyl-D-glutamate => ADP + Phosphate + H+ + UDP-N-acetylmuramoyl-L-alanyl-D-gamma-glutamyl-meso-2-6-diaminopimelate (rxn02011; conditional)
  requires: UDP-N-acetylmuramoylalanyl-D-glutamate--2,6-diaminopimelate ligase (EC 6.3.2.13) OR UDP-N-acetylmuramoyl-dipeptide--2,6-diaminopimelate ligase (EC 6.3.2.13)
ATP + Ala-Ala + UDP-N-acetylmuramoyl-L-alanyl-D-gamma-glutamyl-meso-2-6-diaminopimelate => ADP + Phosphate + H+ + UDP-N-acetylmuramoyl-L-alanyl-D-glutamyl-6-carboxy-L-lysyl-D-alanyl- D-alanine (rxn03164; conditional)
  requires: UDP-N-acetylmuramoylalanyl-D-glutamyl-2,6-diaminopimelate--D-alanyl-D-alanine ligase (EC 6.3.2.10) OR UDP-N-acetylmuramoyl-tripeptide--D-alanyl-D-alanine ligase (EC 6.3.2.10)
NADPH + H+ + Aminoadip.-S <=> NADP + 2-Aminoadipate 6-semialdehyde + Holo-Lys2 (rxn06675; conditional)
  requires: L-aminoadipate-semialdehyde dehydrogenase small subunit (EC 1.2.1.31) AND L-aminoadipate-semialdehyde dehydrogenase large subunit (EC 1.2.1.31)
alpha-Aminoadipoyl-C6-AMP + Holo-Lys2 => AMP + H+ + Aminoadip.-S (rxn06802; conditional)
  requires: L-aminoadipate-semialdehyde dehydrogenase small subunit (EC 1.2.1.31) AND L-aminoadipate-semialdehyde dehydrogenase large subunit (EC 1.2.1.31)
H2O + LysW-gamma-L-lysine => L-Lysine + alpha-Aminoadipate carrier protein LysW (rxn16621; conditional)
  requires: [LysW]-lysine hydrolase
H2O + NADP + tetrahydrodipicolinate <=> NADPH + H+ + (2S,4S)-4-Hydroxy-2,3,4,5-tetrahydrodipicolinate (rxn39452; conditional)
  requires: 4-hydroxy-tetrahydrodipicolinate reductase (EC 1.17.1.8)